Candidate Homo sapiens genes, from OCR of the figure and alias matching: NLRP3, GSDMD, IL16

Caption: Lysosome and pyroptosis. In pyroptosis, lysosomal rupture can be initiated by various crystalline materials, nano-particles, chemical compounds, rare earth oxide, and maybe ROS. Subsequent CatB release and K+ efflux activate NLRP3 inflammasome. But in pyroptosis induced by the endocytosis of HMGB1, lysosome destabilization and CatB release are necessary for pyroptosome formation. Activated NLRP3 inflammasome or pyroptosome stimulates caspase-1. CatB can be inhibited by Ca074Me, endogenous cystatin C, or genetic knockout of CatB. Lysosome destabilization caused by HMGB1 is also indispensable for LPS-induced activation of non-canonical inflammasome and caspase-11, since it allows LPS internalized through HMGB1–RAGE signaling pathway to escape from lysosomal degradation. Activated caspase-1 and -11 drive the cleavage of pro-IL-1β/18 and GSDMD, coordinating membrane lysis, mature IL-1β/18 release and ultimate pyroptosis. CatB: cathepsin B.
Paper: The role of lysosome in regulated necrosis. Aqu Alu, et al. Acta Pharm Sin B. 2020 Oct;10(10):1880-1903. PMC7606114, Figure 4
Pathway figure: Lysosome and pyroptosis
